Data on one enzyme class from the literature (BRENDA)
Reaction: benzoyl-CoA + anthranilate = CoA + N-benzoylanthranilate
Natural substrates and products in Dianthus caryophyllus: benzoyl-CoA + anthranilate -> CoA + N-benzoylanthranilate (cinnamoyl-CoA, salicyl-CoA and 4-coumaroyl-CoA can act as donors with 73%, 70% and 65% efficiency respectively, enzyme is involved in the biosynthesis of phytoalexins, 4-hydroxyanthranilate is the most probable substrate in vivo) [Reinhard 1989]; coumaroyl-CoA + anthranilate -> CoA + N-(4-hydroxycinnamoyl)-anthranilate (product: product detection by mass spectrometry) [Eudes 2011]
Substrates and products in Dianthus caryophyllus: benzoyl-CoA + 3-hydroxyanthranilate -> CoA + N-benzoyl-3-hydroxyanthranilate (20% of activity with anthranilate) [Reinhard 1989]; benzoyl-CoA + 4-hydroxyanthranilate -> CoA + N-benzoyl-4-hydroxyanthranilate (10% of activity with anthranilate) [Reinhard 1989]; benzoyl-CoA + anthranilate -> CoA + N-benzoylanthranilate (cinnamoyl-CoA, salicyl-CoA and 4-coumaroyl-CoA can act as donors) [Reinhard 1989, Yang 1997]; 4-coumaroyl-CoA + anthranilate -> CoA + N-4-(coumaroyl)anthranilate (127% of activity with benzoyl-CoA) [Yang 1997]; cinnamoyl-CoA + anthranilate -> CoA + N-cinnamoylanthranilate (140% of activity with benzoyl-CoA) [Yang 1997]; salicyl-CoA + anthranilate -> CoA + N-salicylanthranilate (60% of activity with benzoyl-CoA) [Yang 1997]; 2,3-dimethoxycinnamoyl-CoA + 3-hydroxyanthranilate -> CoA + N-(2,3-dimethoxycinnamoyl)-3-hydroxyanthranilate [Eudes 2011]; 2,3-dimethoxycinnamoyl-CoA + anthranilate -> CoA + N-(2,3-dimethoxycinnamoyl)-anthranilate [Eudes 2011]; 2,4-dimethoxycinnamoyl-CoA + anthranilate -> CoA + N-(2,4-dimethoxycinnamoyl)-anthranilate [Eudes 2011]; 2,5-dimethoxycinnamoyl-CoA + 3-hydroxyanthranilate -> CoA + N-(2,5-dimethoxycinnamoyl)-3-hydroxyanthranilate [Eudes 2011]; 2,5-dimethoxycinnamoyl-CoA + anthranilate -> CoA + N-(2,5-dimethoxycinnamoyl)-anthranilate [Eudes 2011]; 2-coumaroyl-CoA + 3-hydroxyanthranilate -> CoA + N-(2-coumaroyl)-3-hydroxyanthranilate [Eudes 2011]; 2-coumaroyl-CoA + anthranilate -> CoA + N-(2-coumaroyl)anthranilate [Eudes 2011]; 3,4,5-trimethoxycinnamoyl-CoA + 3-hydroxyanthranilate -> CoA + N-(3,4,5-trimethoxycinnamoyl)-3-hydroxyanthranilate [Eudes 2011]; 3,4,5-trimethoxycinnamoyl-CoA + anthranilate -> CoA + N-(3,4,5-trimethoxycinnamoyl)-anthranilate [Eudes 2011]; 3,4-dimethoxycinnamoyl-CoA + 3-hydroxyanthranilate -> CoA + N-(3,4-dimethoxycinnamoyl)-3-hydroxyanthranilate [Eudes 2011]; 3-coumaroyl-CoA + 3-hydroxyanthranilate -> CoA + N-(3-coumaroyl)-3-hydroxyanthranilate [Eudes 2011]; 3-coumaroyl-CoA + anthranilate -> CoA + N-(3-hydroxycinnamoyl)-anthranilate [Eudes 2011]; 3-hydroxy-4-methoxycinnamoyl-CoA + anthranilate -> CoA + N-(3-hydroxy-4-methoxycinnamoyl)-anthranilate [Eudes 2011]; 3-methoxycinnamoyl-CoA + 3-hydroxyanthranilate -> CoA + N-(3-methoxycinnamoyl)-3-hydroxyanthranilate [Eudes 2011]; 3-methoxycinnamoyl-CoA + anthranilate -> CoA + N-(3-methoxycinnamoyl)-anthranilate [Eudes 2011]; 4-coumaroyl-CoA + 3-hydroxyanthranilate -> CoA + N-(4-coumaroyl)-3-hydroxyanthranilate [Eudes 2011]
Substrates and products in Dianthus caryophyllus: 4-coumaroyl-CoA + anthranilate -> CoA + N-(4-coumaroyl)-anthranilate (product: product detection by mass spectrometry) [Eudes 2011]; 4-methoxycinnamoyl-CoA + anthranilate -> CoA + N-(4-methoxycinnamoyl)-anthranilate [Eudes 2011]; caffeoyl-CoA + 3-hydroxyanthranilate -> CoA + N-caffeoyl-3-hydroxyanthranilate [Eudes 2011]; caffeoyl-CoA + anthranilate -> CoA + N-(3,4-dihydroxycinnamoyl)-anthranilate [Eudes 2011]; cinnamoyl-CoA + 3-hydroxyanthranilate -> CoA + N-cinnamoyl-3-hydroxyanthranilate [Eudes 2011]; cinnamoyl-CoA + anthranilate -> CoA + N-cinnamoylanthranilate [Eudes 2011]; feruloyl-CoA + 3-hydroxyanthranilate -> CoA + N-feruloyl-3-hydroxyanthranilate [Eudes 2011]; feruloyl-CoA + anthranilate -> CoA + N-feruloylanthranilate [Eudes 2011]; hydroxycinnamoyl/benzoyl-CoA/anthranilate N-hydroxycinnamoyl/benzoyltransferase, HCBT, has affinity for anthranilate and 4-coumaroyl-CoA and is capable of producing N-(4-hydroxycinnamoyl)-anthranilate in vitro [Eudes 2011]; sinapoyl-CoA + 3-hydroxyanthranilate -> CoA + N-sinapoyl-3-hydroxyanthranilate [Eudes 2011]; sinapoyl-CoA + anthranilate -> CoA + N-sinapoylanthranilate [Eudes 2011]; 4-coumaroyl-CoA + anthranilate -> CoA + N-4-(coumaroyl)anthranilate [Eudes 2013]; benzoyl-CoA + anthranilate -> CoA + N-benzoylanthranilate [Eudes 2013]; by exploiting the substrate flexibility of both 4-coumaroyl:CoA ligase 4CL5 from Arabidopsis thaliana and HCBT, rapid biosynthesis of more than 160 cinnamoyl, dihydrocinnamoyl, and benzoyl anthranilates in yeast can be achieved. The enzyme offers flexibility for a wide range of acyl-CoA donors, its affinity towards acceptors seems limited to anthranilates [Eudes 2015]
KM in Dianthus caryophyllus: 0.033 mM for anthranilate [Reinhard 1989]; 0.05 mM for benzoyl-CoA [Reinhard 1989]; 0.009 mM for benzoyl-CoA [Yang 1997]; 0.02 mM for anthranilate [Yang 1997]
Specific activity in Dianthus caryophyllus: 0.00000948 µmol/min/mg [Yang 1997]
Source tissue in Dianthus caryophyllus: callus (cell culture) [Reinhard 1989]
Variants in Dianthus caryophyllus: for production of tranilast, i.e. N-(3,4-dimethoxycinnamoyl)-anthranilate, and several of its analogues, a yeast strain is engineered to coexpress a 4-coumarate/CoA ligase, EC 6.2.1.12, from Arabidopsis thaliana and the hydroxycinnamoyl/benzoyl-CoA/anthranilate N-hydroxycinnamoyl/benzoyltransferase from Dianthus caryophyllus. Production of tranilast and 26 different cinnamoyl anthranilate molecules within a few hours after exogenous supply of various combinations of cinnamic acids and anthranilate derivatives, method optimization, overview [Eudes 2011]
Subunits in Dianthus caryophyllus: monomer (1 * 53000, SDS-PAGE) [Yang 1997]
Molecular weight in Dianthus caryophyllus: 44000 Da (gel filtration) [Yang 1997]; 53000 Da (1 * 53000, SDS-PAGE) [Yang 1997]
pH optimum in Dianthus caryophyllus: true pH-optimum may be closer to the amino-pK of anthranilate at 4.95 [Reinhard 1989]; 6.8-7 (crude extract, assay at pH 7.0) [Reinhard 1989]; 6.8-7 (activity is completely lost if the pH drops below pH 6.5) [Yang 1997]
pH range in Dianthus caryophyllus: 5.5-7.8 [Reinhard 1989]
Temperature optimum in Dianthus caryophyllus: 20 °C [Reinhard 1989]
pH stability in Dianthus caryophyllus: 6 (crude extract, 4°C, almost all activity irreversibly lost within less than 2 h) [Reinhard 1989]; 7 (very labile at pH below) [Reinhard 1989]
Thermal stability in Dianthus caryophyllus: 40 °C (crude extract, 5 min, pH 7.5, significant loss of activity) [Reinhard 1989]
Cloning in Dianthus caryophyllus: expression in Escherichia coli [Yang 1997]; cloning of 2 cDNAs [Yang 1998]; expression of HCBT in Saccharomyces cerevisiae, coexpression with 4-coumarate/CoA ligase from Arabidopsis thaliana using yeast shuttle vector pDRf1-GW-PHXT7 [Eudes 2011]
Purification in Dianthus caryophyllus: ammonium sulfate, Q-Sepharose, partially purified [Reinhard 1989]; ammonium sulfate, Q-Sepharose, Blue Sepharose, Sephacryl S200, Mono Q [Yang 1997]
Application in Dianthus caryophyllus: synthesis (coexpression of HCBT and 4-coumarate:CoA 4CL1 ligase from Nicotiana tabacum in the Escherichia coli anthranilate-accumulating strain W3110 trpD9923 allows the production of Avn D [N-(4'-hydroxycinnamoyl)-anthranilic acid] and Avn F [N-(3',4'-dihydroxycinnamoyl)-anthranilic acid] upon feeding with p-coumarate and caffeate, respectively. Additional expression of a tyrosine ammonia-lyase from Rhodotorula glutinis (TAL) leads to the conversion of endogenous tyrosine into p-coumarate and results in the production of Avn D [N-(4'-hydroxycinnamoyl)-anthranilic acid] from glucose. A 135fold improvement in Avn D titer is achieved by boosting tyrosine production. Expression of either the p-coumarate 3-hydroxylase Sam5 from Saccharothrix espanensis or the hydroxylase complex HpaBC from Escherichia coli results in the endogenous production of caffeate and biosynthesis of Avn F [N-(3',4'-dihydroxycinnamoyl)-anthranilic acid]) [Eudes 2013]; synthesis (by exploiting the substrate flexibility of both 4-coumaroyl:CoA ligase 4CL5 from Arabidopsis thaliana and HCBT, rapid biosynthesis of more than 160 cinnamoyl, dihydrocinnamoyl, and benzoyl anthranilates in yeast can be achieved upon feeding with both natural and non-natural cinnamates, dihydrocinnamates, benzoates, and anthranilates) [Eudes 2015]

Enzyme: EC 2.3.1.144: anthranilate N-benzoyltransferase.
Class: Transferases > Acyltransferases > Transferring groups other than aminoacyl groups
Synonyms: anthranilate N-hydroxycinammoyl/benzoyltransferase, benzoyl-CoA/anthranilate N-hydroxycinnamoyl/benzoyltransferase, benzoyltransferase, anthranilate N-, HCBT, hydroxycinnamoyl/benzoyl-CoA/anthranilate N-hydroxycinnamoyl/benzoyltransferase
MetaCyc pathways: benzoylanthranilate biosynthesis
Protein in Dianthus caryophyllus: enzyme is induced by addition of crude elicitor from the cell walls of Phythophthora megasperma f. sp. glycinea or by commercial yeast extract [Reinhard 1989]; studied in [Yang 1997, Yang 1998]; HCBT1 (O24645) [Eudes 2011]; HCBT1 (O24645) (isoform HCBT1) [Eudes 2013, Eudes 2015]
Names used in Dianthus caryophyllus: anthranilate N-hydroxycinammoyl/benzoyltransferase [Yang 1997]; benzoyl-CoA/anthranilate N-hydroxycinnamoyl/benzoyltransferase [Eudes 2011]; HCBT [Eudes 2011, Eudes 2013]; hydroxycinnamoyl/benzoyl-CoA/anthranilate N-hydroxycinnamoyl/benzoyltransferase [Eudes 2011, Eudes 2013]

References:
[Reinhard 1989] Reinhard, K.; Matern, U. The biosynthesis of phytoalexins in Dianthus caryophyllus L. cell cultures: induction of benzoyl-CoA:anthranilate N-benzoyltransferase activity (1989), Arch. Biochem. Biophys., 275, 295-301.
[Yang 1997] Yang, Q.; Reinhard, K.; Schiltz, E.; Matern, U. Characterization and heterologous expression of hydroxycinnamoyl/benzoyl-CoA:anthranilate N-hydroxycinnamoyl/benzoyltransferase from elicited cell cultures of carnation, Dianthus caryophyllus L (1997), Plant Mol. Biol., 35, 777-789.
[Yang 1998] Yang, Q.; Grimmig, B.; Matern, U. Anthranilate N-hydroxycinnamoyl/benzoyltransferase gene from carnation: rapid elicitation of transcription and promoter analysis (1998), Plant Mol. Biol., 38, 1201-1214.
[Eudes 2011] Eudes, A.; Baidoo, E.E.; Yang, F.; Burd, H.; Hadi, M.Z.; Collins, F.W.; Keasling, J.D.; Loque, D. Production of tranilast [N-(3,4-dimethoxycinnamoyl)-anthranilic acid] and its analogs in yeast Saccharomyces cerevisiae (2011), Appl. Microbiol. Biotechnol., 89, 989-1000.
[Eudes 2013] Eudes, A.; Juminaga, D.; Baidoo, E.E.; Collins, F.W.; Keasling, J.D.; Loque, D. Production of hydroxycinnamoyl anthranilates from glucose in Escherichia coli (2013), Microb. Cell Fact., 12, 62.
[Eudes 2015] Eudes, A.; Teixeira Benites, V.; Wang, G.; Baidoo, E.E.; Lee, T.S.; Keasling, J.D.; Loque, D. Precursor-directed combinatorial biosynthesis of cinnamoyl, dihydrocinnamoyl, and benzoyl anthranilates in Saccharomyces cerevisiae (2015), PLoS ONE, 10, e0138972.